A compound

Properties
  Formula: C20H22O3
  Exact mass: 310.1569
  Mol weight: 310.3869

The compound described above: 2,2-Dimethyl-3-(4-methoxyphenyl)-4-ethyl-2H-1-benzopyran-7-ol
KEGG compound C15054

Cross-references
  PubChem: 17396051
  ChEBI: 79574
  NIKKAJI: J2.791.775E
